A biosynthetic gene cluster
Organism: Fusarium oxysporum f. sp. lycopersici 4287 (NCBI taxon 426428)
Biosynthetic class: other
Locus: CM000596.1, positions 28846-56875. Evidence linking the locus to the compound: Enzymatic assays
Annotation: completeness unknown, quality questionable.

Genes, in cluster order
FOXG_02658 (KNA98275.1; 458 aa, - strand): hypothetical protein
FOXG_02659 (KNA98276.1; 675 aa, + strand): hypothetical protein
FOXG_02660 (KNA98277.1; 282 aa, - strand): hypothetical protein
FOXG_02661 (KNA98278.1; 336 aa, - strand): hypothetical protein. predicted role: biosynthetic, additional
FOXG_02662 (KNA98279.1; 400 aa, - strand): phosphonopyruvate decarboxylase. predicted role: biosynthetic; domains TPP_enzyme_N, TPP_enzyme_C
FOXG_02663 (KNA98280.1; 573 aa, + strand): hypothetical protein
FOXG_18378 (KNA98281.1; 395 aa, + strand): hypothetical protein
FOXG_02664 (KNA98282.1; 477 aa, - strand): hypothetical protein. predicted role: transport
FOXG_02665 (KNA98283.1; 407 aa, - strand): hypothetical protein. predicted role: biosynthetic, additional; domain order TauD
FOXG_02666 (KNA98284.1; 404 aa, - strand): hypothetical protein. predicted role: biosynthetic; domains phosphonates, PEP_mutase
FOXG_02667 (KNA98285.1; 607 aa, + strand): hypothetical protein
FOXG_18379 (KNA98286.1; 471 aa, + strand): hypothetical protein. predicted role: transport
FOXG_02668 (KNA98287.1; 502 aa, - strand): hypothetical protein. predicted role: biosynthetic, additional; domains p450

References: PMID 34375042, doi:10.1002/cbic.202100352

This cluster makes fosfonochlorin (MIBiG BGC0002670).

Compounds
fosfonochlorin